Reaction: L-alanine (MNXM1105732) + CO2 (MNXM13) + acetone (MNXM398) = H(+) (MNXM1) + pyruvate (MNXM23) + 2-aminoisobutanoate (MNXM34885)
Mass and charge balanced.
Compounds:
- L-alanine (MNXM1105732; chebi:57972), C3H7NO2, charge 0, SMILES C[C@H]([NH3+])C(=O)[O-]
- CO2 (MNXM13; chebi:16526), CO2, charge 0, SMILES O=C=O
- acetone (MNXM398; chebi:15347), C3H6O, charge 0, SMILES CC(C)=O
- H(+) (MNXM1; mnx:PROTON), H, charge 1, SMILES [H+]
- pyruvate (MNXM23; chebi:15361), C3H3O3, charge -1, SMILES CC(=O)C(=O)[O-]
- 2-aminoisobutanoate (MNXM34885; chebi:193090), C4H9NO2, charge 0, SMILES CC(C)([NH3+])C(=O)[O-]

The same reaction in each source database:
- MetaCyc: 2-amino-2-methylpropanoate + H+ + pyruvate => acetone + L-alanine + CO2
- SABIO-RK: Pyruvate + 2-Amino-2-methylpropanoate = L-Alanine + CO2 + Acetone

Names: 2,2-dialkylglycine decarboxylase (pyruvate)
EC numbers: 4.1.1.64 (2,2-dialkylglycine decarboxylase (pyruvate))
Source identifiers: MetaCyc RXN-22998, SABIO-RK 12937
MetaNetX MNXR131613
